Nkiras1 (MGI:MGI:1916971)
GO-CAM causal activity model. Organism: Mus musculus.

Annotated activities:
- Nkiras1 has GTPase activating protein binding; input Ralgapa2 [PMID 25220458]
- Nkiras1 has GTPase activating protein binding; input Ralgapa1 [PMID 25220458]
- Nkiras1 acts causally upstream of or within Ral protein signal transduction [PMID 25220458]
- Nkiras1 acts causally upstream of or within surfactant homeostasis [PMID 25220458]
- Nkiras1 acts causally upstream of or within regulation of tumor necrosis factor-mediated signaling pathway [PMID 25220458]
- Nkiras1 acts causally upstream of or within lung alveolus development [PMID 25220458]